# LexA regulon

Organism: Alteromonadales bacterium TW-7
Source: RegPrecise 3
Regulator type: Transcription factor
Regulation mode: repressor
Size: 12 genes in 11 operons
Method: comparative genomics reconstruction; positions are relative to the first gene's start codon

Regulated operons:
Operon SSF52540
  Sites: TACTGTATACATGTACTGTA at -44 (score 5.4); TACTGTATATAAACCCAGTG at -31 (score 5.7)
  SSF52540 (ATW7_06613): hypothetical protein, P-loop containing nucleoside triphosphate hydrolase family
Operon umuD-umuC
  Site: TACTGTACACTTATACAGTA at -21 (score 5.8)
  umuD (ATW7_00530): DNA polymerase V, subunit UmuD
  umuC (ATW7_00525): DNA polymerase V, subunit UmuC
Operon yebG
  Site: TACTGTATATAAAAACAGTA at -71 (score 6.4)
  yebG (ATW7_09848): SOS regulon DNA damage-inducible protein
Operon uvrD
  Site: AGCTGTTCATAAAAACAGTA at -84 (score 5.4)
  uvrD (ATW7_15466): ATP-dependent DNA helicase II
Operon dinB
  Site: CACTGTATTTTTATACAGCC at -41 (score 5.2)
  dinB (ATW7_11140): DNA polymerase IV (EC 2.7.7.7)
Operon ATW7_03087
  Site: TACTGTACATTTAAACAGTG at -49 (score 5.9)
  ATW7_03087: Putative orphan protein
Operon topB
  Site: TACTGTTTATATAACCAGTT at -32 (score 5.9)
  topB (ATW7_10960): DNA topoisomerase III (EC 5.99.1.2)
Operon dnaQ
  Site: TACTGTTTTTATATACAGTT at 8 (score 6)
  dnaQ (ATW7_09096): DNA polymerase III epsilon subunit (EC 2.7.7.7)
Operon lexA
  Sites: AACTGTATATACTCACAGTT at -47 (score 5.7); TACTGTATGGAAAACCAGTT at -22 (score 5.5)
  lexA (ATW7_16997): SOS-response repressor and protease LexA (EC 3.4.21.88)
Operon recN
  Sites: CACTGTATAAATTACCAGTT at -43 (score 5.7); AACTGGATGGATAAACAGTA at -19 (score 5.5)
  recN (ATW7_06923): DNA repair protein RecN
Operon recA
  Site: TACTGTGGTTTCATACAGTA at -54 (score 5)
  recA (ATW7_04497): Recombinase A

Biological process: SOS response
Effector: DNA damage
Regulator family: LexA
Regulator locus tag: ATW7_16997
Regulog: LexA - Alteromonadales
